# IV3(Galb1-4GlcNAc)b,II3NeuGc-Gg4-Cer
KEGG glycan G04667
Also called: (Gal)3 (GalNAc)1 (Glc)1 (GlcNAc)1 (Neu5Gc)1 (Cer)1

[Properties]
  Mass: 1362.2 (Cer)
  Composition: (Gal)3 (GalNAc)1 (Glc)1 (GlcNAc)1 (Neu5Gc)1 (Cer)1
  Class: Glycolipid; Sphingolipid

[Cross-references]
  CCSD
  GlycomeDB:
  JCGGDB:
